Relations of Homo sapiens KPRP in Comparative Toxicogenomics Database, through Pathway Commons
Pathway Commons computed the links between genes from records about chemicals. Many just mean that two genes share a chemical or a treatment in the cited papers.

KPRP has its expression controlled by ESR1 [PMID 20884965].
KPRP is affected by 2,3,7,8-tetrachlorodibenzodioxine [PMID 23152189]; Arsenic [PMID 32525701]; Lactic Acid [PMID 30851411]; benzo[a]pyrene [PMID 27901495]; genistein [PMID 20884965].